NKX2-2 (NK2 homeobox 2)
Signalling relations curated in SPIKE. Organism: Homo sapiens.

Upstream: GLI1 activates (+) NKX2-2 by transcription regulation [Shahi 2010, PMID 21059263]